TRBP-DNA-PK complex
Homo sapiens, CORUM

TRBP (NCOA6) stimulates DNA-PK kinase activity in the absence of DNA.

Synonyms: NCOA6-DNA-PK complex
Functions: nucleus; DNA repair; DNA damage response; positive regulation of DNA-templated transcription
Cell line: HeLa cells
Purification: pull down
Reference: PMID 12519782

Subunits (7):
- NCOA6 (nuclear receptor coactivator 6): Nuclear receptor coactivator 6
- NUMA1 (nuclear mitotic apparatus protein 1): Nuclear mitotic apparatus protein 1
- PARP1 (poly(ADP-ribose) polymerase 1): Poly [ADP-ribose] polymerase 1
- PRKDC (protein kinase, DNA-activated, catalytic subunit): DNA-dependent protein kinase catalytic subunit
- TOP1 (DNA topoisomerase I): DNA topoisomerase 1
- XRCC5 (X-ray repair cross complementing 5): X-ray repair cross-complementing protein 5
- XRCC6 (X-ray repair cross complementing 6): X-ray repair cross-complementing protein 6
